Blood Glucose (part 11 of 11)
Rattus norvegicus, Comparative Toxicogenomics Database, MeSH D001786

- [[Blood Glucose deficiency co-treated with Oxygen deficiency] results in increased susceptibility to poly(methyl vinyl ether-co-maleic anhydride)] which results in increased positive regulation of nitric oxide biosynthetic process, in Gastrointestinal Tract (PMID 29427784)
- HU 308 inhibits the reaction [[Blood Glucose deficiency co-treated with Oxygen deficiency] results in increased positive regulation of nitric oxide biosynthetic process], in Hippocampus (PMID 29560022)
- iodopravadoline inhibits the reaction [peoniflorin inhibits the reaction [[Blood Glucose deficiency co-treated with Oxygen deficiency] results in increased positive regulation of nitric oxide biosynthetic process]], in Hippocampus (PMID 29560022)
- iodopravadoline promotes the reaction [[Blood Glucose deficiency co-treated with Oxygen deficiency] results in increased positive regulation of nitric oxide biosynthetic process], in Hippocampus (PMID 29560022)
- peoniflorin inhibits the reaction [[Blood Glucose deficiency co-treated with Oxygen deficiency] results in increased positive regulation of nitric oxide biosynthetic process], in Hippocampus (PMID 29560022)
- bisphenol A diglycidyl ether inhibits the reaction [Ursolic Acid inhibits the reaction [[Oxygen deficiency co-treated with Blood Glucose deficiency] results in increased positive regulation of p38MAPK cascade]], in Cerebral Cortex (PMID 27274199)
- [Oxygen deficiency co-treated with Blood Glucose deficiency] results in increased positive regulation of p38MAPK cascade, in Cerebral Cortex (PMID 27274199)
- Ursolic Acid inhibits the reaction [[Oxygen deficiency co-treated with Blood Glucose deficiency] results in increased positive regulation of p38MAPK cascade], in Cerebral Cortex (PMID 27274199)
- [Blood Glucose deficiency co-treated with Oxygen deficiency] results in increased positive regulation of presynapse assembly, in Ileum, Enteric Nervous System, Autonomic Fibers, Postganglionic, Presynaptic Terminals (PMID 29427784)
- [[Blood Glucose deficiency co-treated with Oxygen deficiency] results in increased positive regulation of presynapse assembly] which results in increased expression of VIP protein, in Ileum, Enteric Nervous System, Autonomic Fibers, Postganglionic, Presynaptic Terminals (PMID 29427784)
- [[Oxygen deficiency co-treated with Blood Glucose deficiency] co-treated with rofecoxib] results in decreased positive regulation of prostaglandin biosynthetic process, in Stomach (PMID 11567657)
- [[[Oxygen deficiency co-treated with Blood Glucose deficiency] co-treated with rofecoxib] results in decreased positive regulation of prostaglandin biosynthetic process] which results in decreased chemical synthesis of Dinoprostone, in Stomach (PMID 11567657)
- [Oxygen deficiency co-treated with Blood Glucose deficiency] promotes the reaction [Indomethacin results in decreased positive regulation of prostaglandin biosynthetic process], in Stomach (PMID 11567657)
- [Oxygen deficiency co-treated with Blood Glucose deficiency] promotes the reaction [[Indomethacin results in decreased positive regulation of prostaglandin biosynthetic process] which results in decreased chemical synthesis of Dinoprostone], in Stomach (PMID 11567657)
- [Oxygen deficiency co-treated with Blood Glucose deficiency] promotes the reaction [Resveratrol results in decreased positive regulation of prostaglandin biosynthetic process], in Stomach (PMID 11567657)
- [Oxygen deficiency co-treated with Blood Glucose deficiency] promotes the reaction [[Resveratrol results in decreased positive regulation of prostaglandin biosynthetic process] which results in decreased chemical synthesis of Dinoprostone], in Stomach (PMID 11567657)
- [Oxygen deficiency co-treated with Blood Glucose deficiency] results in decreased positive regulation of prostaglandin biosynthetic process, in Stomach (PMID 11567657)
- [[Oxygen deficiency co-treated with Blood Glucose deficiency] results in decreased positive regulation of prostaglandin biosynthetic process] which results in decreased chemical synthesis of Dinoprostone, in Stomach (PMID 11567657)
- [Antagomirs results in decreased expression of MIR30C1 mRNA] inhibits the reaction [[[Oxygen deficiency co-treated with Blood Glucose deficiency] co-treated with [Oxygen co-treated with Blood Glucose]] results in increased positive regulation of protein localization to nucleus], in Myocardium (PMID 34217758)
- [Antagomirs results in decreased expression of MIR30C1 mRNA] inhibits the reaction [[[[Oxygen deficiency co-treated with Blood Glucose deficiency] co-treated with [Oxygen co-treated with Blood Glucose]] results in increased positive regulation of protein localization to nucleus] which affects the localization of NFE2L2 protein], in Myocardium (PMID 34217758)
- [Blood Glucose deficiency co-treated with Oxygen deficiency] results in increased positive regulation of protein localization to nucleus, in Hippocampus (PMID 29560022)
- [[Blood Glucose deficiency co-treated with Oxygen deficiency] results in increased positive regulation of protein localization to nucleus] which affects the localization of RELA protein, in Hippocampus (PMID 29560022)
- HU 308 inhibits the reaction [[Blood Glucose deficiency co-treated with Oxygen deficiency] results in increased positive regulation of protein localization to nucleus], in Hippocampus (PMID 29560022)
- HU 308 inhibits the reaction [[[Blood Glucose deficiency co-treated with Oxygen deficiency] results in increased positive regulation of protein localization to nucleus] which affects the localization of RELA protein], in Hippocampus (PMID 29560022)
- iodopravadoline inhibits the reaction [peoniflorin inhibits the reaction [[Blood Glucose deficiency co-treated with Oxygen deficiency] results in increased positive regulation of protein localization to nucleus]], in Hippocampus (PMID 29560022)
- iodopravadoline inhibits the reaction [peoniflorin inhibits the reaction [[[Blood Glucose deficiency co-treated with Oxygen deficiency] results in increased positive regulation of protein localization to nucleus] which affects the localization of RELA protein]], in Hippocampus (PMID 29560022)
- iodopravadoline promotes the reaction [[Blood Glucose deficiency co-treated with Oxygen deficiency] results in increased positive regulation of protein localization to nucleus], in Hippocampus (PMID 29560022)
- iodopravadoline promotes the reaction [[[Blood Glucose deficiency co-treated with Oxygen deficiency] results in increased positive regulation of protein localization to nucleus] which affects the localization of RELA protein], in Hippocampus (PMID 29560022)
- MIR30C1 mRNA promotes the reaction [[[Oxygen deficiency co-treated with Blood Glucose deficiency] co-treated with [Oxygen co-treated with Blood Glucose]] results in increased positive regulation of protein localization to nucleus], in Myocardium (PMID 34217758)
- MIR30C1 mRNA promotes the reaction [[[[Oxygen deficiency co-treated with Blood Glucose deficiency] co-treated with [Oxygen co-treated with Blood Glucose]] results in increased positive regulation of protein localization to nucleus] which affects the localization of NFE2L2 protein], in Myocardium (PMID 34217758)
- [[Oxygen deficiency co-treated with Blood Glucose deficiency] co-treated with [Oxygen co-treated with Blood Glucose]] results in increased positive regulation of protein localization to nucleus, in Myocardium (PMID 34217758, 34351043)
- [[[Oxygen deficiency co-treated with Blood Glucose deficiency] co-treated with [Oxygen co-treated with Blood Glucose]] results in increased positive regulation of protein localization to nucleus] which affects the localization of NFE2L2 protein, in Myocardium (PMID 34217758, 34351043)
- [Oxygen deficiency co-treated with Blood Glucose deficiency] results in increased positive regulation of protein localization to nucleus, in Hippocampus (PMID 34174262)
- [[Oxygen deficiency co-treated with Blood Glucose deficiency] results in increased positive regulation of protein localization to nucleus] which affects the localization of NFKB1 protein, in Hippocampus (PMID 34174262)
- peoniflorin inhibits the reaction [[Blood Glucose deficiency co-treated with Oxygen deficiency] results in increased positive regulation of protein localization to nucleus], in Hippocampus (PMID 29560022)
- peoniflorin inhibits the reaction [[[Blood Glucose deficiency co-treated with Oxygen deficiency] results in increased positive regulation of protein localization to nucleus] which affects the localization of RELA protein], in Hippocampus (PMID 29560022)
- PHLDA3 protein inhibits the reaction [[[Oxygen deficiency co-treated with Blood Glucose deficiency] co-treated with [Oxygen co-treated with Blood Glucose]] results in increased positive regulation of protein localization to nucleus], in Myocardium (PMID 34351043)
- PHLDA3 protein inhibits the reaction [[[[Oxygen deficiency co-treated with Blood Glucose deficiency] co-treated with [Oxygen co-treated with Blood Glucose]] results in increased positive regulation of protein localization to nucleus] which affects the localization of NFE2L2 protein], in Myocardium (PMID 34351043)
- Prasugrel Hydrochloride inhibits the reaction [[Oxygen deficiency co-treated with Blood Glucose deficiency] results in increased positive regulation of protein localization to nucleus], in Hippocampus (PMID 34174262)
- Prasugrel Hydrochloride inhibits the reaction [[[Oxygen deficiency co-treated with Blood Glucose deficiency] results in increased positive regulation of protein localization to nucleus] which affects the localization of NFKB1 protein], in Hippocampus (PMID 34174262)
- [Antagomirs results in decreased expression of MIR30C1 mRNA] promotes the reaction [[[Oxygen deficiency co-treated with Blood Glucose deficiency] co-treated with [Oxygen co-treated with Blood Glucose]] results in increased positive regulation of reactive oxygen species biosynthetic process], in Myocardium (PMID 34217758)
- diosmetin inhibits the reaction [[Oxygen deficiency co-treated with Blood Glucose deficiency] results in increased positive regulation of reactive oxygen species biosynthetic process], in Brain (PMID 35191607)
- MIR30C1 mRNA inhibits the reaction [[[Oxygen deficiency co-treated with Blood Glucose deficiency] co-treated with [Oxygen co-treated with Blood Glucose]] results in increased positive regulation of reactive oxygen species biosynthetic process], in Myocardium (PMID 34217758)
- [[Oxygen deficiency co-treated with Blood Glucose deficiency] co-treated with [Oxygen co-treated with Blood Glucose]] results in increased positive regulation of reactive oxygen species biosynthetic process, in Myocardium (PMID 34217758, 34351043)
- [Oxygen deficiency co-treated with Blood Glucose deficiency] results in increased positive regulation of reactive oxygen species biosynthetic process, in Liver (PMID 24898700)
- [Oxygen deficiency co-treated with Blood Glucose deficiency] results in increased positive regulation of reactive oxygen species biosynthetic process, in Myocytes, Cardiac (PMID 30611788)
- [Oxygen deficiency co-treated with Blood Glucose deficiency] results in increased positive regulation of reactive oxygen species biosynthetic process, in Brain (PMID 35191607)
- PHLDA3 protein promotes the reaction [[[Oxygen deficiency co-treated with Blood Glucose deficiency] co-treated with [Oxygen co-treated with Blood Glucose]] results in increased positive regulation of reactive oxygen species biosynthetic process], in Myocardium (PMID 34351043)
- Rosiglitazone inhibits the reaction [[Oxygen deficiency co-treated with Blood Glucose deficiency] results in increased positive regulation of reactive oxygen species biosynthetic process], in Liver (PMID 24898700)
- Streptozocin promotes the reaction [[Oxygen deficiency co-treated with Blood Glucose deficiency] results in increased positive regulation of reactive oxygen species biosynthetic process], in Myocytes, Cardiac (PMID 30611788)
- N-(oxo-5,6-dihydrophenanthridin-2-yl)-N,N-dimethylacetamide hydrochloride inhibits the reaction [[Oxygen deficiency co-treated with Blood Glucose deficiency] results in increased positive regulation of reactive oxygen species metabolic process], in Lung (PMID 25221900)
- N-(oxo-5,6-dihydrophenanthridin-2-yl)-N,N-dimethylacetamide hydrochloride inhibits the reaction [[[Oxygen deficiency co-treated with Blood Glucose deficiency] results in increased positive regulation of reactive oxygen species metabolic process] which results in increased abundance of Reactive Oxygen Species analog], in Lung (PMID 25221900)
- [Oxygen deficiency co-treated with Blood Glucose deficiency] results in increased positive regulation of reactive oxygen species metabolic process, in Lung (PMID 25221900)
- [[Oxygen deficiency co-treated with Blood Glucose deficiency] results in increased positive regulation of reactive oxygen species metabolic process] which results in increased abundance of Reactive Oxygen Species analog, in Lung (PMID 25221900)
- [Oxygen deficiency co-treated with Blood Glucose deficiency] results in increased positive regulation of release of cytochrome c from mitochondria, in Mitochondria, Liver (PMID 24058562)
- sodium bisulfide inhibits the reaction [[Oxygen deficiency co-treated with Blood Glucose deficiency] results in increased positive regulation of release of cytochrome c from mitochondria], in Mitochondria, Liver (PMID 24058562)
- [Oxygen deficiency co-treated with Blood Glucose deficiency] results in increased positive regulation of release of sequestered calcium ion into cytosol, in Mitochondria, Liver (PMID 24058562)
- sodium bisulfide inhibits the reaction [[Oxygen deficiency co-treated with Blood Glucose deficiency] results in increased positive regulation of release of sequestered calcium ion into cytosol], in Mitochondria, Liver (PMID 24058562)
- bisphenol A diglycidyl ether inhibits the reaction [estradiol 3-benzoate inhibits the reaction [[Oxygen deficiency co-treated with Blood Glucose deficiency] results in increased positive regulation of renal sodium excretion]], in Urine (PMID 27363640)
- estradiol 3-benzoate inhibits the reaction [[Oxygen deficiency co-treated with Blood Glucose deficiency] results in increased positive regulation of renal sodium excretion], in Urine (PMID 27363640)
- [Oxygen deficiency co-treated with Blood Glucose deficiency] results in increased positive regulation of renal sodium excretion, in Urine (PMID 27363640)
- bisphenol A diglycidyl ether inhibits the reaction [estradiol 3-benzoate inhibits the reaction [[Oxygen deficiency co-treated with Blood Glucose deficiency] results in increased positive regulation of superoxide anion generation]], in Kidney (PMID 27363640)
- estradiol 3-benzoate inhibits the reaction [[Oxygen deficiency co-treated with Blood Glucose deficiency] results in increased positive regulation of superoxide anion generation], in Kidney (PMID 27363640)
- [Oxygen deficiency co-treated with Blood Glucose deficiency] results in increased positive regulation of superoxide anion generation, in Kidney (PMID 27363640)
- [Blood Glucose deficiency co-treated with Oxygen deficiency] results in decreased positive regulation of superoxide dismutase activity, in Kidney (PMID 25322861)
- [Blood Glucose deficiency co-treated with Oxygen deficiency] results in increased positive regulation of superoxide dismutase activity, in Ileum (PMID 29427784)
- Resveratrol inhibits the reaction [[Blood Glucose deficiency co-treated with Oxygen deficiency] results in increased positive regulation of superoxide dismutase activity], in Ileum (PMID 29427784)
- [Blood Glucose deficiency co-treated with Oxygen deficiency] results in increased positive regulation of vascular permeability, in Pia Mater, Microvessels (PMID 22557973)
- chelerythrine inhibits the reaction [Quercetin inhibits the reaction [[Blood Glucose deficiency co-treated with Oxygen deficiency] results in increased positive regulation of vascular permeability]], in Pia Mater, Microvessels (PMID 22557973)
- Glyburide inhibits the reaction [Quercetin inhibits the reaction [[Blood Glucose deficiency co-treated with Oxygen deficiency] results in increased positive regulation of vascular permeability]], in Pia Mater, Microvessels (PMID 22557973)
- Quercetin inhibits the reaction [[Blood Glucose deficiency co-treated with Oxygen deficiency] results in increased positive regulation of vascular permeability], in Pia Mater, Microvessels (PMID 22557973)
- tyrphostin 47 inhibits the reaction [Quercetin inhibits the reaction [[Blood Glucose deficiency co-treated with Oxygen deficiency] results in increased positive regulation of vascular permeability]], in Pia Mater, Microvessels (PMID 22557973)
- [Blood Glucose deficiency co-treated with Oxygen deficiency] results in increased positive regulation of vasoconstriction, in Pia Mater, Microvessels (PMID 22557973)
- chelerythrine inhibits the reaction [Quercetin inhibits the reaction [[Blood Glucose deficiency co-treated with Oxygen deficiency] results in increased positive regulation of vasoconstriction]], in Pia Mater, Microvessels (PMID 22557973)
- Glyburide inhibits the reaction [Quercetin inhibits the reaction [[Blood Glucose deficiency co-treated with Oxygen deficiency] results in increased positive regulation of vasoconstriction]], in Pia Mater, Microvessels (PMID 22557973)
- Quercetin inhibits the reaction [[Blood Glucose deficiency co-treated with Oxygen deficiency] results in increased positive regulation of vasoconstriction], in Pia Mater, Microvessels (PMID 22557973)
- tyrphostin 47 inhibits the reaction [Quercetin inhibits the reaction [[Blood Glucose deficiency co-treated with Oxygen deficiency] results in increased positive regulation of vasoconstriction]], in Pia Mater, Microvessels (PMID 22557973)
- bisphenol A diglycidyl ether inhibits the reaction [estradiol 3-benzoate inhibits the reaction [[Oxygen deficiency co-treated with Blood Glucose deficiency] results in decreased potassium ion homeostasis]], in Serum (PMID 27363640)
- bisphenol A diglycidyl ether inhibits the reaction [estradiol 3-benzoate inhibits the reaction [[[Oxygen deficiency co-treated with Blood Glucose deficiency] results in decreased potassium ion homeostasis] which results in increased abundance of Potassium]], in Serum (PMID 27363640)
- estradiol 3-benzoate inhibits the reaction [[Oxygen deficiency co-treated with Blood Glucose deficiency] results in decreased potassium ion homeostasis], in Serum (PMID 27363640)
- estradiol 3-benzoate inhibits the reaction [[[Oxygen deficiency co-treated with Blood Glucose deficiency] results in decreased potassium ion homeostasis] which results in increased abundance of Potassium], in Serum (PMID 27363640)
- [Oxygen deficiency co-treated with Blood Glucose deficiency] results in decreased potassium ion homeostasis, in Serum (PMID 27363640)
- [[Oxygen deficiency co-treated with Blood Glucose deficiency] results in decreased potassium ion homeostasis] which results in increased abundance of Potassium, in Serum (PMID 27363640)
- [necrostatin-1 affects the susceptibility to [Oxygen deficiency co-treated with Blood Glucose deficiency]] which results in decreased protein oxidation, in Intestinal Mucosa (PMID 29605020)
- [[necrostatin-1 affects the susceptibility to [Oxygen deficiency co-treated with Blood Glucose deficiency]] which results in decreased protein oxidation] which results in decreased abundance of 3-nitrotyrosine, in Intestinal Mucosa (PMID 29605020)
- [N-(oxo-5,6-dihydrophenanthridin-2-yl)-N,N-dimethylacetamide hydrochloride affects the susceptibility to [Oxygen deficiency co-treated with Blood Glucose deficiency]] which results in decreased protein oxidation, in Intestinal Mucosa (PMID 29605020)
- [[N-(oxo-5,6-dihydrophenanthridin-2-yl)-N,N-dimethylacetamide hydrochloride affects the susceptibility to [Oxygen deficiency co-treated with Blood Glucose deficiency]] which results in decreased protein oxidation] which results in decreased abundance of 3-nitrotyrosine, in Intestinal Mucosa (PMID 29605020)
- [Oxygen deficiency co-treated with Blood Glucose deficiency] results in increased protein oxidation, in Kidney (PMID 25214260)
- RSVA314 inhibits the reaction [[Oxygen deficiency co-treated with Blood Glucose deficiency] results in increased protein oxidation], in Kidney (PMID 25214260)
- RSVA405 inhibits the reaction [[Oxygen deficiency co-treated with Blood Glucose deficiency] results in increased protein oxidation], in Kidney (PMID 25214260)
- [Oxygen deficiency co-treated with Blood Glucose deficiency] results in increased protein poly-ADP-ribosylation, in Intestinal Mucosa (PMID 29605020)
- [Quercetin affects regulation of carbohydrate metabolic process] which results in decreased abundance of Blood Glucose, in Serum (PMID 21250691)
- [3,4,5,3',4'-pentachlorobiphenyl affects regulation of gluconeogenesis] which results in decreased abundance of Blood Glucose, in Liver (PMID 26396156)
- [[Dietary Fats co-treated with Fructose] affects regulation of glucose metabolic process] which results in increased abundance of Blood Glucose, in Blood (PMID 32547146)
- [inotodiol affects regulation of glucose metabolic process] which results in decreased abundance of Blood Glucose, in Blood (PMID 29331760)
- kukoamine B inhibits the reaction [[[Dietary Fats co-treated with Fructose] affects regulation of glucose metabolic process] which results in increased abundance of Blood Glucose], in Blood (PMID 32547146)
- [Blood Glucose deficiency co-treated with Oxygen deficiency] results in increased regulation of microglia differentiation, in CA1 Region, Hippocampal (PMID 29560022)
- [[Blood Glucose deficiency co-treated with Oxygen deficiency] results in increased regulation of microglia differentiation] which results in increased expression of CD68 protein, in CA1 Region, Hippocampal (PMID 29560022)
- [[Blood Glucose deficiency co-treated with Oxygen deficiency] results in increased regulation of microglia differentiation] which results in increased expression of MRC1 protein, in CA1 Region, Hippocampal (PMID 29560022)
- HU 308 affects the reaction [[Blood Glucose deficiency co-treated with Oxygen deficiency] results in increased regulation of microglia differentiation], in CA1 Region, Hippocampal (PMID 29560022)
- iodopravadoline inhibits the reaction [peoniflorin affects the reaction [[Blood Glucose deficiency co-treated with Oxygen deficiency] results in increased regulation of microglia differentiation]], in CA1 Region, Hippocampal (PMID 29560022)
- peoniflorin affects the reaction [[Blood Glucose deficiency co-treated with Oxygen deficiency] results in increased regulation of microglia differentiation], in CA1 Region, Hippocampal (PMID 29560022)
- [acephate results in increased response to dietary excess] which results in increased abundance of Blood Glucose, in Blood (PMID 31326399)
- [PF 3845 results in decreased response to immobilization stress] which results in decreased abundance of Blood Glucose, in Plasma (PMID 29579222)
- [[Antagomirs results in decreased expression of MIR30C1 mRNA] which results in increased response to ischemia] results in increased susceptibility to [[Oxygen deficiency co-treated with Blood Glucose deficiency] co-treated with [Oxygen co-treated with Blood Glucose]], in Myocardium (PMID 34217758)
- [MIR30C1 mRNA results in decreased response to ischemia] results in decreased susceptibility to [[Oxygen deficiency co-treated with Blood Glucose deficiency] co-treated with [Oxygen co-treated with Blood Glucose]], in Myocardium (PMID 34217758)
- [Oxygen deficiency co-treated with Blood Glucose deficiency] results in increased response to ischemia, in Heart (PMID 33729688)
- [Streptozocin results in increased response to ischemia] results in increased susceptibility to [Oxygen deficiency co-treated with Blood Glucose deficiency], in Myocytes, Cardiac (PMID 30611788)
- [Oxygen deficiency co-treated with Blood Glucose deficiency] results in increased ripoptosome assembly involved in necroptotic process, in Intestinal Mucosa (PMID 29605020)
- Blood Glucose deficiency results in decreased spermatogenesis, in Testis (PMID 33642517)
- [Oxygen deficiency co-treated with Blood Glucose deficiency] affects trinitrotoluene metabolic process, in Serum (PMID 26464617)
- [[Oxygen deficiency co-treated with Blood Glucose deficiency] affects trinitrotoluene metabolic process] which results in increased abundance of Trinitrotoluene, in Serum (PMID 26464617)
- Resveratrol inhibits the reaction [[Oxygen deficiency co-treated with Blood Glucose deficiency] affects trinitrotoluene metabolic process], in Serum (PMID 26464617)
- Resveratrol inhibits the reaction [[[Oxygen deficiency co-treated with Blood Glucose deficiency] affects trinitrotoluene metabolic process] which results in increased abundance of Trinitrotoluene], in Serum (PMID 26464617)
- bisphenol A diglycidyl ether inhibits the reaction [estradiol 3-benzoate inhibits the reaction [[Oxygen deficiency co-treated with Blood Glucose deficiency] affects urate metabolic process]], in Serum (PMID 27363640)
- bisphenol A diglycidyl ether inhibits the reaction [estradiol 3-benzoate inhibits the reaction [[[Oxygen deficiency co-treated with Blood Glucose deficiency] affects urate metabolic process] which results in increased abundance of Uric Acid]], in Serum (PMID 27363640)
- bisphenol A diglycidyl ether inhibits the reaction [estradiol 3-benzoate inhibits the reaction [[Oxygen deficiency co-treated with Blood Glucose deficiency] results in decreased urate metabolic process]], in Serum (PMID 27363640)
- bisphenol A diglycidyl ether inhibits the reaction [estradiol 3-benzoate inhibits the reaction [[[Oxygen deficiency co-treated with Blood Glucose deficiency] results in decreased urate metabolic process] which results in increased abundance of Urea]], in Serum (PMID 27363640)
- estradiol 3-benzoate inhibits the reaction [[Oxygen deficiency co-treated with Blood Glucose deficiency] affects urate metabolic process], in Serum (PMID 27363640)
- estradiol 3-benzoate inhibits the reaction [[[Oxygen deficiency co-treated with Blood Glucose deficiency] affects urate metabolic process] which results in increased abundance of Uric Acid], in Serum (PMID 27363640)
- estradiol 3-benzoate inhibits the reaction [[Oxygen deficiency co-treated with Blood Glucose deficiency] results in decreased urate metabolic process], in Serum (PMID 27363640)
- estradiol 3-benzoate inhibits the reaction [[[Oxygen deficiency co-treated with Blood Glucose deficiency] results in decreased urate metabolic process] which results in increased abundance of Urea], in Serum (PMID 27363640)
- [Oxygen deficiency co-treated with Blood Glucose deficiency] affects urate metabolic process, in Serum (PMID 27363640)
- [[Oxygen deficiency co-treated with Blood Glucose deficiency] affects urate metabolic process] which results in increased abundance of Uric Acid, in Serum (PMID 27363640)
- [Oxygen deficiency co-treated with Blood Glucose deficiency] results in decreased urate metabolic process, in Serum (PMID 25214260, 27363640)
- [[Oxygen deficiency co-treated with Blood Glucose deficiency] results in decreased urate metabolic process] which results in increased abundance of Urea, in Serum (PMID 25214260, 27363640)
- RSVA314 inhibits the reaction [[Oxygen deficiency co-treated with Blood Glucose deficiency] results in decreased urate metabolic process], in Serum (PMID 25214260)
- RSVA314 inhibits the reaction [[[Oxygen deficiency co-treated with Blood Glucose deficiency] results in decreased urate metabolic process] which results in increased abundance of Urea], in Serum (PMID 25214260)
- RSVA405 inhibits the reaction [[Oxygen deficiency co-treated with Blood Glucose deficiency] results in decreased urate metabolic process], in Serum (PMID 25214260)
- RSVA405 inhibits the reaction [[[Oxygen deficiency co-treated with Blood Glucose deficiency] results in decreased urate metabolic process] which results in increased abundance of Urea], in Serum (PMID 25214260)
